Pathway figure: Representative HIF-1A regulatory genes and their effects on cancer progression
Paper: HIF-1α pathway: role, regulation and intervention for cancer therapy. Georgina N. Masoud, et al. Acta Pharm Sin B. 2015 Sep;5(5):378-389. PMC4629436, F1
Candidate Homo sapiens genes, from OCR of the figure and alias matching: EPO, ADM, LEP, HK1, HK2, IGF2, LRP1, IGFBP1, IGFBP2, LDHA, PKM, IGFBP3, TGFA, ID2

Caption: Representative HIF-1α regulatory genes and their effects on cancer progression. LEP, leptin; NOS, nitric oxide synthase; VEGF, vascular endothelial growth factor; LRP1, LDL-receptor-related protein 1; ADM, adrenomedullin; TGF-β3, transforming growth factor-β3; EPO, erythropoietin; HK1, hexokinase 1; HK2, hexokinase 2; GLUT1, glucose transporter 1; GLUT3, glucose transporter 3; LDHA, lactate dehydrogenase; PKM, pyruvate kinase M; IGF2, insulin-like growth factor 2; IGF-BP2, IGF-factor-binding protein 2; IGF-BP3, IGF-factor-binding protein 3; TGF-α, transforming growth factor α; C-MYC, myelocytomatosis virus oncogene cellular homolog; ID2, DNA-binding protein inhibitor.
